Regulon: RbsR regulon
Organism: Moritella sp. PE36
Source: RegPrecise 3
Regulator type: Transcription factor
Regulation mode: repressor
Size: 6 genes in 1 operons
Method: comparative genomics reconstruction; positions are relative to the first gene's start codon
Biological process: Ribose utilization
Effector: Ribose
Regulator family: LacI
Regulator locus tag: PE36_05803
Regulog: RbsR - Psychromonadaceae/Aeromonadales

Regulated operons:
Operon rbsD-rbsA-rbsC-rbsB-rbsK-rbsR
  Sites: CCATCGAAACGTTTGCGCAA at -94 (score 5.6); TTGCGCAAACGTTTCGATGG at -82 (score 5.6)
  rbsD (PE36_05828): D-ribose pyranase (D-ribose mutarotase) (EC 5.5.1.n1)
  rbsA (PE36_05823): Ribose ABC transport system, ATP-binding protein RbsA (TC 3.A.1.2.1)
  rbsC (PE36_05818): Ribose ABC transport system, permease protein RbsC (TC 3.A.1.2.1)
  rbsB (PE36_05813): Ribose ABC transport system, periplasmic ribose-binding protein RbsB (TC 3.A.1.2.1)
  rbsK (PE36_05808): Ribokinase (EC 2.7.1.15)
  rbsR (PE36_05803): Transcriptional repressor of ribose utilization, LacI family
